# Targets of SPT8

Organism: Saccharomyces cerevisiae S288C
Source: Saccharomyces Genome Database

Repressed targets (2):
- FLO11 (YIR019C), Flo11p
- PGU1 (YJR153W), endo-polygalacturonase

Regulator gene: YLR055C, SAGA complex subunit SPT8
